Structure-based discovery of selective CYP17A1 inhibitors for Castration-resistant prostate cancer treatment
Structure-based discovery of selective CYP17A1 inhibitors for Castration-resistant prostate cancer treatment. Damilola A Omoboyowa, et al. Biol Methods Protoc. 2022;7(1):bpab026. PMC8824735, F1

the role of CYP17A1 in the steroid biosynthesis pathway; the reactions catalyzed by CYP17A1 are shown in bold and black arrows. HSD, hydroxysteroid dehydrogenase. CYP17A1 is a bifunctional enzyme that hydroxylates pregnenolone and progesterone in 17α positions of the steroid to produce 17α-hydroxypregnenolone and 17α-hydroxyprogesterone, respectively. CYP17A1 then employed its C17,20-lyase (lyase) functionality to cleave 17α-hydroxypregnenolone to dehydroepiandrosterone (DHEA) and 17α-hydroxyprogesterone to androstenedione. DHEA and androstenedione yield testosterone. Furthermore, testosterone can be converted into potent androgen dihydrotestosterone (DHT) in the prostate. There is a notable production of androgen in prostate tumors of PCa patients [, ]. Therefore, CYP17A1 lyase represents the rate-limiting step in androgen biosynthesis and a critical therapeutic target in CRPC treatment.

Candidate Homo sapiens genes, from OCR of the figure and alias matching: CYP11A1, CYP17A1, CYP21A2
